Possible Homo sapiens genes, matched automatically to the figure's text: WNT1, GSK3B, APC, CTNNB1, CCND2, SOX9, CD44
Possible Mus musculus genes, matched automatically to the figure's text: Wnt1, Gsk3b, Apc, Ctnnb1, Axin2, Ccnd2, Sox9, Cd44

Caption: Proposed model of the combinatorial effect of DDP and melatonin on NPC cells.
Paper: Melatonin reverses nasopharyngeal carcinoma cisplatin chemoresistance by inhibiting the Wnt/β-catenin signaling pathway. Jian Zhang, et al. Aging (Albany NY). 2020 Mar 31;12(6):5423-5438. PMC7138577, F7
Pathway figure: Proposed model of the combinatorial effect of DDP and melatonin on NPC cells
